MNXR171356: reaction in the MetaNetX namespace

Reaction: alpha-maltoheptaose + O2 = H2O2 + D-maltoheptaono-1,5-lactone
Mass and charge balanced.
Compounds:
- alpha-maltoheptaose (MNXM1104130; chebi:61954), C42H72O36, charge 0, SMILES OC[C@H]1O[C@H](O[C@H]2[C@H](O)[C@@H](O)[C@@H](O[C@H]3[C@H](O)[C@@H](O)[C@@H](O[C@H]4[C@H](O)[C@@H](O)[C@@H](O[C@H]5[C@H](O)[C@@H](O)[C@@H](O[C@H]6[C@H](O)[C@@H](O)[C@@H](O[C@H]7[C@H](O)[C@@H](O)[C@@H](O)O[C@@H]7CO)O[C@@H]6CO)O[C@@H]5CO)O[C@@H]4CO)O[C@@H]3CO)O[C@@H]2CO)[C@H](O)[C@@H](O)[C@@H]1O
- O2 (MNXM735438; chebi:15379), O2, charge 0, SMILES O=O
- H2O2 (MNXM732620; chebi:16240), H2O2, charge 0, SMILES [H]OO[H]
- D-maltoheptaono-1,5-lactone (MNXM747020; chebi:143188), C42H70O36, charge 0, SMILES O=C1O[C@H](CO)[C@@H](O[C@H]2O[C@H](CO)[C@@H](O[C@H]3O[C@H](CO)[C@@H](O[C@H]4O[C@H](CO)[C@@H](O[C@H]5O[C@H](CO)[C@@H](O[C@H]6O[C@H](CO)[C@@H](O[C@H]7O[C@H](CO)[C@@H](O)[C@H](O)[C@H]7O)[C@H](O)[C@H]6O)[C@H](O)[C@H]5O)[C@H](O)[C@H]4O)[C@H](O)[C@H]3O)[C@H](O)[C@H]2O)[C@H](O)[C@H]1O

The same reaction in each source database:
- Rhea 59688: D-maltoheptaose + O2 = D-maltoheptaono-1,5-lactone + H2O2
